beta-Ketothiolase Deficiency (SMP0000173, PW000060)

Organism: Homo sapiens
Category: Metabolite Pathway / Disease

Summary:
beta-Ketothiolase Deficiency (2-Methyl-3-Hydroxybutyric Acidemia; Mitochondrial Acetoacetyl-CoA Thiolase Deficiency; MAT Deficiency; T2 Deficiency; 3-KTD Deficiency; 3-Ketothiolase Deficiency) is an autosomal recessive disease caused by a mutation in the HADHB gene which codes for beta-ketathiolase. A deficiency in this enzyme results in accumulation of ammonia and ketone bodies in blood; and 2-methyl-3-hydroxybutyric acid, 2-methylacetoacetic acid, 3-hydroxybutyric acid, tiglylglycine, and ketone bodies in urine. Symptoms include ketosis, seizures, organic acids in urine, and hyperammonemia. Treatment includes a low protein diet and L-carnitine.h3. h2.

Reactions:
1. Oxoglutaric acid + L-Leucine => Ketoleucine + L-Glutamic acid; catalysed by Branched-chain-amino-acid aminotransferase, cytosolic (BCAT1); EC 2.6.1.42; in Cytosol
2. 3-Hydroxyisovaleryl-CoA => Water + 3-Methylcrotonyl-CoA; catalysed by Enoyl-CoA hydratase, mitochondrial (ECHS1); EC 4.2.1.17; in Mitochondrion
3. Oxoglutaric acid + L-Valine => α-Ketoisovaleric acid + L-Glutamic acid; catalysed by Branched-chain-amino-acid aminotransferase, cytosolic (BCAT1); EC 2.6.1.42; in Cytosol
4. Oxoglutaric acid + L-Isoleucine => 3-Methyl-2-oxovaleric acid + L-Glutamic acid; catalysed by Branched-chain-amino-acid aminotransferase, cytosolic (BCAT1); EC 2.6.1.42; in Cytosol
5. Oxoglutaric acid + (S)-beta-Aminoisobutyric acid <=> L-Glutamic acid + (S)-Methylmalonic acid semialdehyde; catalysed by 4-aminobutyrate aminotransferase, mitochondrial (ABAT); in Mitochondrion
6. NAD + Water + (S)-Methylmalonic acid semialdehyde + Coenzyme A => Propionyl-CoA + Hydrogen carbonate + NADH; catalysed by Methylmalonate-semialdehyde dehydrogenase [acylating], mitochondrial (ALDH6A1); in Mitochondrion
7. Adenosine triphosphate + 3-Methylcrotonyl-CoA + Hydrogen carbonate => 3-Methylglutaconyl-CoA + Adenosine diphosphate; catalysed by Methylcrotonoyl-CoA carboxylase beta chain, mitochondrial (MCCC2), Methylcrotonoyl-CoA carboxylase subunit alpha, mitochondrial (MCCC1); EC 6.4.1.4; in Cytosol
8. Water + 3-Methylglutaconyl-CoA => 3-Hydroxy-3-methylglutaryl-CoA; catalysed by Methylglutaconyl-CoA hydratase, mitochondrial (AUH); EC 4.2.1.18; in Mitochondrion
9. 3-Hydroxy-3-methylglutaryl-CoA => Acetyl-CoA; catalysed by Hydroxymethylglutaryl-CoA lyase, mitochondrial (HMGCL); EC 4.1.3.4; in Mitochondrion
10. 2 Acetyl-CoA => Acetoacetyl-CoA + Coenzyme A; catalysed by Acetyl-CoA acetyltransferase, mitochondrial (ACAT1); EC 2.3.1.9; in Mitochondrion
11. Acetoacetyl-CoA + Water + Acetyl-CoA => Coenzyme A + 3-Hydroxy-3-methylglutaryl-CoA; catalysed by Hydroxymethylglutaryl-CoA synthase, mitochondrial (HMGCS2); EC 2.3.3.10; in Mitochondrion
12. 3-Hydroxy-3-methylglutaryl-CoA => Acetoacetic acid; catalysed by Hydroxymethylglutaryl-CoA lyase, mitochondrial (HMGCL); EC 4.1.3.4; in Mitochondrial Matrix
13. Adenosine triphosphate + Propionyl-CoA + Hydrogen carbonate => S-Methylmalonyl-CoA + Adenosine diphosphate + Phosphate; catalysed by Propionyl-CoA carboxylase beta chain, mitochondrial (PCCB), Propionyl-CoA carboxylase alpha chain, mitochondrial (PCCA); EC 6.4.1.3; in Mitochondrion
14. S-Methylmalonyl-CoA => R-Methylmalonyl-CoA; in Mitochondrion
15. R-Methylmalonyl-CoA => Succinyl-CoA; in Mitochondrion
16. Succinyl-CoA + Acetoacetic acid => Acetoacetyl-CoA + Succinic acid; catalysed by Succinyl-CoA:3-ketoacid coenzyme A transferase 1, mitochondrial (OXCT1); EC 2.8.3.5; in Mitochondrion
17. Water + (S)-Methylmalonic acid semialdehyde + Oxygen => Methylmalonic acid + Hydrogen peroxide; catalysed by Aldehyde oxidase (AOX1); in Mitochondrion
18. Methylmalonic acid => R-Methylmalonyl-CoA; in Mitochondrion
19. NAD + Water + (S)-Methylmalonic acid semialdehyde => Methylmalonic acid + NADH; catalysed by Aldehyde dehydrogenase, mitochondrial (ALDH2); EC 1.2.1.3; in Mitochondrion
20. 3-Methyl-2-oxovaleric acid + Thiamine pyrophosphate => Carbon dioxide + 2-Methyl-1-hydroxypropyl-ThPP; catalysed by 2-oxoisovalerate dehydrogenase (BCKDHB, BCKDHA); EC 1.2.4.4; in Mitochondrion
21. 2-Methyl-1-hydroxypropyl-ThPP => S-(2-Methylpropionyl)-dihydrolipoamide-E; in Mitochondrial Matrix
22. Coenzyme A + S-(2-Methylpropionyl)-dihydrolipoamide-E => Isobutyryl-CoA + Dihydrolipoamide; catalysed by Lipoamide acyltransferase component of branched-chain alpha-keto acid dehydrogenase complex, mitochondrial (DBT); EC 2.3.1.168; in Mitochondrion
23. Isobutyryl-CoA + electron-transfer flavoprotein => Reduced electron-transfer flavoprotein + Methacrylyl-CoA; catalysed by Short/branched chain specific acyl-CoA dehydrogenase, mitochondrial (ACADSB), Short-chain specific acyl-CoA dehydrogenase, mitochondrial (ACADS), Isobutyryl-CoA dehydrogenase, mitochondrial (ACAD8); EC 1.3.8.1; in Mitochondrion
24. Water + Methacrylyl-CoA => (S)-3-Hydroxyisobutyryl-CoA; catalysed by Enoyl-CoA hydratase, mitochondrial (ECHS1); EC 4.2.1.17; in Mitochondrion
25. Water + (S)-3-Hydroxyisobutyryl-CoA => Coenzyme A + (S)-3-Hydroxyisobutyric acid; catalysed by 3-hydroxyisobutyryl-CoA hydrolase, mitochondrial (HIBCH); EC 3.1.2.4; in Mitochondrion
26. NAD + (S)-3-Hydroxyisobutyric acid => (S)-Methylmalonic acid semialdehyde + Hydrogen Ion + NADH; catalysed by Enoyl-CoA hydratase, mitochondrial (ECHS1), 3-hydroxyisobutyrate dehydrogenase, mitochondrial (HIBADH); EC 1.1.1.31; in Mitochondrion
27. Isobutyryl-CoA + electron-transfer flavoprotein <=> Reduced electron-transfer flavoprotein + Methacrylyl-CoA; catalysed by Medium-chain specific acyl-CoA dehydrogenase, mitochondrial (ACADM); EC 1.3.8.7; in Mitochondrion
28. Dihydrolipoamide [Mitochondrion] + NAD [Mitochondrion] => Lipoamide [Mitochondrion] + NADH [Mitochondrial Matrix] + Hydrogen Ion [Mitochondrion]; catalysed by Dihydrolipoyl dehydrogenase E3 (DLD) in Mitochondrial Matrix; EC 1.8.1.4
29. Lipoamide => S-(2-Methylpropionyl)-dihydrolipoamide-E; catalysed by 2-oxoisovalerate dehydrogenase subunit beta, mitochondrial (BCKDHB), 2-oxoisovalerate dehydrogenase subunit alpha, mitochondrial (BCKDHA); EC 1.2.4.4; in Mitochondrial Matrix
30. Lipoamide + 2-Methyl-1-hydroxypropyl-ThPP => Thiamine pyrophosphate + S-(2-Methylbutanoyl)-dihydrolipoamide; catalysed by 2-oxoisovalerate dehydrogenase subunit beta, mitochondrial (BCKDHB), 2-oxoisovalerate dehydrogenase subunit alpha, mitochondrial (BCKDHA); EC 1.2.4.4; in Cytosol
31. Coenzyme A + S-(2-Methylbutanoyl)-dihydrolipoamide => 2-Methylbutyryl-CoA + Dihydrolipoamide; catalysed by Lipoamide acyltransferase component of branched-chain alpha-keto acid dehydrogenase complex, mitochondrial (DBT); EC 2.3.1.168; in Mitochondrion
32. 2-Methylbutyryl-CoA + electron-transfer flavoprotein => Tiglyl-CoA + Reduced electron-transfer flavoprotein; catalysed by Short/branched chain specific acyl-CoA dehydrogenase, mitochondrial (ACADSB), Short-chain specific acyl-CoA dehydrogenase, mitochondrial (ACADS); EC 1.3.8.1; in Mitochondrion
33. Water + Tiglyl-CoA => 2-Methyl-3-hydroxybutyryl-CoA; catalysed by Enoyl-CoA hydratase, mitochondrial (ECHS1); EC 4.2.1.17; in Mitochondrion
34. NAD + 2-Methyl-3-hydroxybutyryl-CoA <=> 2-Methylacetoacetyl-CoA + NADH; catalysed by 3-hydroxyacyl-CoA dehydrogenase type-2 (HSD17B10); in Mitochondrion
35. Coenzyme A + 2-Methylacetoacetyl-CoA => Propionyl-CoA + Acetyl-CoA; catalysed by 3-ketoacyl-CoA thiolase, mitochondrial (ACAA2); EC 2.3.1.16; in Mitochondrion
36. 2-Methylbutyryl-CoA + electron-transfer flavoprotein <=> Tiglyl-CoA + Reduced electron-transfer flavoprotein; catalysed by Medium-chain specific acyl-CoA dehydrogenase, mitochondrial (ACADM); EC 1.3.8.7; in Mitochondrion
37. α-Ketoisovaleric acid + Thiamine pyrophosphate => Carbon dioxide + 2-Methyl-1-hydroxypropyl-ThPP; catalysed by 2-oxoisovalerate dehydrogenase (BCKDHA, BCKDHB); EC 1.2.4.4; in Cytosol
38. Ketoleucine + Thiamine pyrophosphate => Carbon dioxide + 3-Methyl-1-hydroxybutyl-ThPP; catalysed by 2-oxoisovalerate dehydrogenase (BCKDHB, BCKDHA); EC 1.2.4.4; in Mitochondrion
39. 3-Methyl-1-hydroxybutyl-ThPP + 2-Methyl-1-hydroxypropyl-ThPP => Thiamine pyrophosphate; catalysed by 2-oxoisovalerate dehydrogenase subunit alpha, mitochondrial (BCKDHA), 2-oxoisovalerate dehydrogenase subunit beta, mitochondrial (BCKDHB); EC 1.2.4.4; in Mitochondrial Matrix
40. 3-Methyl-1-hydroxybutyl-ThPP + Lipoamide => S-(3-Methylbutanoyl)-dihydrolipoamide-E; catalysed by 2-oxoisovalerate dehydrogenase subunit alpha, mitochondrial (BCKDHA), 2-oxoisovalerate dehydrogenase subunit beta, mitochondrial (BCKDHB); EC 1.2.4.4; in Mitochondrial Matrix
41. S-(3-Methylbutanoyl)-dihydrolipoamide-E + Coenzyme A => Isovaleryl-CoA + Dihydrolipoamide; catalysed by Lipoamide acyltransferase component of branched-chain alpha-keto acid dehydrogenase complex, mitochondrial (DBT); EC 2.3.1.168; in Mitochondrion
42. electron-transfer flavoprotein + Isovaleryl-CoA => Reduced electron-transfer flavoprotein + 3-Methylcrotonyl-CoA; catalysed by Isovaleryl-CoA dehydrogenase, mitochondrial (IVD); EC 1.3.8.4; in Mitochondrion
43. electron-transfer flavoprotein + Isovaleryl-CoA <=> Reduced electron-transfer flavoprotein + 3-Methylcrotonyl-CoA; catalysed by Medium-chain specific acyl-CoA dehydrogenase, mitochondrial (ACADM); EC 1.3.8.7; in Mitochondrion

Linked pathways:
Pyrimidine Metabolism (SMP0000046) via (S)-beta-Aminoisobutyric acid; Citric Acid Cycle (SMP0000057) via Acetyl-CoA, Succinyl-CoA; Propanoate Metabolism (SMP0000016) via Propionyl-CoA

Proteins:
3-hydroxyisobutyrate dehydrogenase, mitochondrial (HIBADH, P31937); Enoyl-CoA hydratase, mitochondrial (ECHS1, P30084); Isovaleryl-CoA dehydrogenase, mitochondrial (IVD, P26440); Medium-chain specific acyl-CoA dehydrogenase, mitochondrial (ACADM, P11310); Short-chain specific acyl-CoA dehydrogenase, mitochondrial (ACADS, P16219); Aldehyde oxidase (AOX1, Q06278); 3-hydroxyacyl-CoA dehydrogenase type-2 (HSD17B10, Q99714); Short/branched chain specific acyl-CoA dehydrogenase, mitochondrial (ACADSB, P45954); Methylmalonate-semialdehyde dehydrogenase [acylating], mitochondrial (ALDH6A1, Q02252); Dihydrolipoyl dehydrogenase, mitochondrial (DLD, P09622); Aldehyde dehydrogenase, mitochondrial (ALDH2, P05091); Hydroxymethylglutaryl-CoA lyase, mitochondrial (HMGCL, P35914); Branched-chain-amino-acid aminotransferase, cytosolic (BCAT1, P54687); 2-oxoisovalerate dehydrogenase subunit alpha, mitochondrial (BCKDHA, P12694); 2-oxoisovalerate dehydrogenase subunit beta, mitochondrial (BCKDHB, P21953); 3-ketoacyl-CoA thiolase, mitochondrial (ACAA2, P42765); Hydroxymethylglutaryl-CoA synthase, mitochondrial (HMGCS2, P54868); Acetyl-CoA acetyltransferase, mitochondrial (ACAT1, P24752); Methylcrotonoyl-CoA carboxylase subunit alpha, mitochondrial (MCCC1, Q96RQ3); Methylcrotonoyl-CoA carboxylase beta chain, mitochondrial (MCCC2, Q9HCC0); 4-aminobutyrate aminotransferase, mitochondrial (ABAT, P80404); Propionyl-CoA carboxylase alpha chain, mitochondrial (PCCA, P05165); Propionyl-CoA carboxylase beta chain, mitochondrial (PCCB, P05166); Succinyl-CoA:3-ketoacid coenzyme A transferase 1, mitochondrial (OXCT1, P55809); 3-hydroxyisobutyryl-CoA hydrolase, mitochondrial (HIBCH, Q6NVY1); Isobutyryl-CoA dehydrogenase, mitochondrial (ACAD8, Q9UKU7); Methylglutaconyl-CoA hydratase, mitochondrial (AUH, Q13825); Lipoamide acyltransferase component of branched-chain alpha-keto acid dehydrogenase complex, mitochondrial (DBT, P11182)

Metabolites:
(S)-3-Hydroxyisobutyric acid; (S)-3-Hydroxyisobutyryl-CoA; (S)-Methylmalonic acid semialdehyde; (S)-beta-Aminoisobutyric acid; 2-Methyl-1-hydroxypropyl-ThPP; 2-Methyl-3-hydroxybutyryl-CoA; 2-Methylacetoacetyl-CoA; 2-Methylbutyryl-CoA; 3-Hydroxy-3-methylglutaryl-CoA; 3-Hydroxyisovaleryl-CoA; 3-Methyl-1-hydroxybutyl-ThPP; 3-Methyl-2-oxovaleric acid; 3-Methylcrotonyl-CoA; 3-Methylglutaconyl-CoA; Acetoacetic acid; Acetoacetyl-CoA; Acetyl-CoA; Adenosine diphosphate; Adenosine triphosphate; Carbon dioxide; Coenzyme A; Dihydrolipoamide; Hydrogen Ion; Hydrogen carbonate; Hydrogen peroxide; Isobutyryl-CoA; Isovaleryl-CoA; Ketoleucine; L-Glutamic acid; L-Isoleucine; L-Leucine; L-Valine; Lipoamide; Methacrylyl-CoA; Methylmalonic acid; NAD; NADH; Oxoglutaric acid; Oxygen; Phosphate; Propionyl-CoA; R-Methylmalonyl-CoA; Reduced electron-transfer flavoprotein; S-(2-Methylbutanoyl)-dihydrolipoamide; S-(2-Methylpropionyl)-dihydrolipoamide-E; S-(3-Methylbutanoyl)-dihydrolipoamide-E; S-Methylmalonyl-CoA; Succinic acid; Succinyl-CoA; Thiamine pyrophosphate; Tiglyl-CoA; Water; electron-transfer flavoprotein; α-Ketoisovaleric acid

References:
PMID 6422156, PMID 9700610, PMID 1715688, PMID 10604145, PMID 21104317, PMID 22326532, PMID 2365818, PMID 8651316, PMID 21844576, PMID 1420356, PMID 14702039, PMID 8406489, PMID 3693355, PMID 3278312